Reaction catalysed:
- AMP + phosphate = alpha-D-ribose 1,5-bisphosphate + adenine
- CMP + phosphate = cytosine + alpha-D-ribose 1,5-bisphosphate
- UMP + phosphate = alpha-D-ribose 1,5-bisphosphate + uracil
Rhea reactions: AMP + phosphate = alpha-D-ribose 1,5-bisphosphate + adenine (RHEA:36975); CMP + phosphate = cytosine + alpha-D-ribose 1,5-bisphosphate (RHEA:36987); UMP + phosphate = alpha-D-ribose 1,5-bisphosphate + uracil (RHEA:36991)

Swiss-Prot proteins (29 in 28 organisms):
- Archaeoglobus fulgidus (strain ATCC 49558 / DSM 4304 / JCM 9628 / NBRC 100126 / VC-16): AF_1341 (O28928), AF_1342 (O28927)
- Hyperthermus butylicus (strain DSM 5456 / JCM 9403 / PLM1-5): Hbut_0381 (A2BJU0)
- Methanocaldococcus jannaschii (strain ATCC 43067 / DSM 2661 / JAL-1 / JCM 10045 / NBRC 100440) (Methanococcus jannaschii): MJ0667 (Q58081)
- Methanocella arvoryzae (strain DSM 22066 / NBRC 105507 / MRE50): UNCMA_17660 (Q0W5A8)
- Methanococcoides burtonii (strain DSM 6242 / NBRC 107633 / OCM 468 / ACE-M): Mbur_0255 (Q12Z64)
- Methanococcus aeolicus (strain ATCC BAA-1280 / DSM 17508 / OCM 812 / Nankai-3): Maeo_0618 (A6UUN0)
- Methanococcus maripaludis (strain C5 / ATCC BAA-1333): MmarC5_1346 (A4FZL0)
- Methanococcus maripaludis (strain C6 / ATCC BAA-1332): MmarC6_0624 (A9A6M7)
- Methanococcus maripaludis (strain C7 / ATCC BAA-1331): MmarC7_1329 (A6VIW6)
- Methanococcus maripaludis (strain DSM 14266 / JCM 13030 / NBRC 101832 / S2 / LL): MMP0327 (Q6M0E4)
- Methanococcus vannielii (strain ATCC 35089 / DSM 1224 / JCM 13029 / OCM 148 / SB): Mevan_1338 (A6URW3)
- Methanocorpusculum labreanum (strain ATCC 43576 / DSM 4855 / Z): Mlab_0067 (A2SPI9)
- Methanoculleus marisnigri (strain ATCC 35101 / DSM 1498 / JR1): Memar_0551 (A3CSY4)
- Methanoregula boonei (strain DSM 21154 / JCM 14090 / 6A8): Mboo_0523 (A7I5N0)
- Methanosarcina acetivorans (strain ATCC 35395 / DSM 2834 / JCM 12185 / C2A): MA_3242 (Q8TL01)
- Methanosarcina barkeri (strain Fusaro / DSM 804): Mbar_A3188 (Q466X0)
- Methanosarcina mazei (strain ATCC BAA-159 / DSM 3647 / Goe1 / Go1 / JCM 11833 / OCM 88) (Methanosarcina frisia): MM_0087 (Q8Q0P9)
- Methanospirillum hungatei JF-1 (strain ATCC 27890 / DSM 864 / NBRC 100397 / JF-1): Mhun_2262 (Q2FTS5)
- Methanothrix thermoacetophila (strain DSM 6194 / JCM 14653 / NBRC 101360 / PT) (Methanosaeta thermophila): Mthe_0462 (A0B6C9)
- Natronomonas pharaonis (strain ATCC 35678 / DSM 2160 / CIP 103997 / JCM 8858 / NBRC 14720 / NCIMB 2260 / Gabara) (Halobacterium pharaonis): deoA (Q3IP82)
- Pyrococcus abyssi (strain GE5 / Orsay): deoA (Q9V163)
- Pyrococcus furiosus (strain ATCC 43587 / DSM 3638 / JCM 8422 / Vc1): PF1607 (Q8U0I2)
- Pyrococcus horikoshii (strain ATCC 700860 / DSM 12428 / JCM 9974 / NBRC 100139 / OT-3): PH1598 (O59251)
- Thermococcus gammatolerans (strain DSM 15229 / JCM 11827 / EJ3): TGAM_1786 (C5A1L9)
- Thermococcus kodakarensis (strain ATCC BAA-918 / JCM 12380 / KOD1) (Pyrococcus kodakaraensis (strain KOD1)): deoA (Q5JCX3)
- Thermococcus onnurineus (strain NA1): TON_1062 (B6YWT7)
- Thermococcus sibiricus (strain DSM 12597 / MM 739): TSIB_0680 (C6A2A0)
- Thermofilum pendens (strain DSM 2475 / Hrk 5): Tpen_0093 (A1RWC3)

This is EC 2.4.2.57, AMP phosphorylase.
Other names: AMPpase; nucleoside monophosphate phosphorylase
Class: Transferases (EC 2.-.-.-) > Glycosyltransferases (EC 2.4.-.-) > Pentosyltransferases (EC 2.4.2.-)
Comments:
- The enzyme from archaea is involved in AMP metabolism and CO2 fixation through type III RubisCO enzymes.
- The activity with CMP and UMP requires activation by cAMP.
